Ketorolac Action Pathway (SMP0000098, PW000139)

Organism: Homo sapiens
Category: Metabolite Pathway / Drug Action

Description:
Ketorolac (also named Toradol) is a nonsteroidal anti-inflammatory drug (NSAID). It can be used to relieve pain (analgesic), reduce fever (antipyretic) and swelling. Ketorolac can block prostaglandin synthesis by the action of inhibition of prostaglandin G/H synthase 1 and 2. Prostaglandin G/H synthase 1 and 2 catalyze the arachidonic acid to prostaglandin G2, and also catalyze prostaglandin G2 to prostaglandin H2 in the metabolism pathway. Since prostaglandin is the messenger molecules in the process of inflammation; hence, inhibition of prostaglandin synthesis can reduce the pain, fever and inflammation.

Proteins:
Cytochrome P450 4A11 (CYP4A11, Q02928); Aldo-keto reductase family 1 member C3 (AKR1C3, P42330); Leukotriene C4 synthase (LTC4S, Q16873); Glutathione peroxidase 1 (GPX1, P07203); Cytochrome P450 2U1 (CYP2U1, Q7Z449); Cytochrome P450 2E1 (CYP2E1, P05181); Cytochrome P450 2B6 (CYP2B6, P20813); Cytochrome P450 4F8 (CYP4F8, P98187); Cytochrome P450 2J2 (CYP2J2, P51589); Cytochrome P450 2C8 (CYP2C8, P10632); Prostaglandin-H2 D-isomerase (PTGDS, P41222); Thromboxane-A synthase (TBXAS1, P24557); Prostaglandin E synthase (PTGES, O14684); Carbonyl reductase [NADPH] 1 (CBR1, P16152); Cytosolic phospholipase A2 beta (PLA2G4B, P0C869); Prostacyclin synthase (PTGIS, Q16647); Bifunctional epoxide hydrolase 2 (EPHX2, P34913); Gamma-glutamyltranspeptidase 1 (GGT1, P19440); Leukotriene-B(4) omega-hydroxylase 2 (CYP4F3, Q08477); Leukotriene-B(4) omega-hydroxylase 1 (CYP4F2, P78329); Leukotriene A-4 hydrolase (LTA4H, P09960); Prostamide/prostaglandin F synthase (PRXL2B, Q8TBF2); Arachidonate 15-lipoxygenase (ALOX15, P16050); Arachidonate 12-lipoxygenase, 12S-type (ALOX12, P18054); Arachidonate 15-lipoxygenase B (ALOX15B, O15296); Prostaglandin G/H synthase 1 (PTGS1, P23219); Prostaglandin G/H synthase 2 (PTGS2, P35354); Arachidonate 5-lipoxygenase (ALOX5, P09917); Arachidonate 12-lipoxygenase, 12R-type (ALOX12B, O75342)

Metabolites:
11,12,15-THETA; 11,12-DiHETrE; 11,12-Epoxyeicosatrienoic acid; 11,14,15-THETA; 11-Dehydro-thromboxane B2; 11-Epi-PGF2a; 11H-14,15-EETA; 12(R)-HETE; 12(R)-HPETE; 12(S)-HETE; 12(S)-HPETE; 12-KETE; 12-Keto-leukotriene B4; 14,15-DiHETrE; 14,15-Epoxy-5,8,11-eicosatrienoic acid; 15(S)-HETE; 15(S)-HPETE; 15-Deoxy-d-12,14-PGJ2; 15H-11,12-EETA; 16(R)-HETE; 19(S)-HETE; 2,3-Dinor-8iso prostaglandin F1α; 2,3-Dinor-8iso prostaglandin F2α; 20-Carboxy-leukotriene B4; 20-Hydroxy-leukotriene B4; 20-Hydroxyeicosatetraenoic acid; 5,6-DHET; 5,6-Epoxy-8,11,14-eicosatrienoic acid; 5,6-Epoxytetraene; 5-HETE; 5-HPETE; 5-KETE; 6-Keto-prostaglandin F1a; 6-Ketoprostaglandin E1; 8(S)-HPETE; 8,9-DiHETrE; 8,9-Epoxyeicosatrienoic acid; 8-HETE; 8-Isoprostane; Arachidonic acid; Glutathione; Ketorolac; L-Glutamic acid; Leukotriene A4; Leukotriene B4; Leukotriene C4; Leukotriene D4; LysoPC(14:0/0:0); NADP; NADPH; Oxidized glutathione; Oxygen; PC(14:0/20:4(5Z,8Z,11Z,14Z)); Prostaglandin A2; Prostaglandin B2; Prostaglandin D2; Prostaglandin E2; Prostaglandin F2a; Prostaglandin G2; Prostaglandin H2; Prostaglandin I2; Prostaglandin J2; Prostaglandin-c2; Thromboxane A2; Thromboxane B2; Water; δ-12-Prostaglandin J2

Reactions and transport:
1. PC(14:0/20:4(5Z,8Z,11Z,14Z)) + Water <=> LysoPC(14:0/0:0) + Arachidonic acid; enzyme: Cytosolic phospholipase A2 beta (PLA2G4B); EC 3.1.1.4; in Cytoplasm
2. Arachidonic acid + Oxygen + NADPH => Water + NADP + 20-Hydroxyeicosatetraenoic acid; enzyme: Leukotriene-B(4) omega-hydroxylase 2 (CYP4F3); in Endoplasmic Reticulum
3. Oxygen + Arachidonic acid => 12(S)-HPETE; enzyme: Arachidonate 12-lipoxygenase, 12S-type (ALOX12); in Cytoplasm
4. 12(S)-HPETE => 12(S)-HETE; spontaneous; in Endoplasmic Reticulum
5. 12(S)-HPETE => 12-KETE; spontaneous; in Endoplasmic Reticulum
6. Oxygen + Arachidonic acid => 15(S)-HPETE; enzyme: Arachidonate 15-lipoxygenase (ALOX15); in Cytoplasm
7. 15(S)-HPETE => 5,6-Epoxytetraene; spontaneous; in Endoplasmic Reticulum
8. 5,6-Epoxytetraene => Leukotriene A4; spontaneous; in Endoplasmic Reticulum
9. Water + Leukotriene A4 => Leukotriene B4; enzyme: Leukotriene A-4 hydrolase (LTA4H); EC 3.3.2.6; in Cytoplasm
10. Oxygen + NADPH + Leukotriene B4 => Water + 20-Hydroxy-leukotriene B4 + NADP; enzyme: Leukotriene-B(4) omega-hydroxylase 1 (CYP4F2); in Endoplasmic Reticulum Membrane
11. 20-Hydroxy-leukotriene B4 => 20-Carboxy-leukotriene B4; spontaneous; in Endoplasmic Reticulum
12. Leukotriene B4 => 12-Keto-leukotriene B4; spontaneous; in Endoplasmic Reticulum Membrane
13. Leukotriene A4 + Glutathione => Leukotriene C4; enzyme: Leukotriene C4 synthase (LTC4S); EC 4.4.1.20; in Endoplasmic Reticulum Membrane
14. Water + Leukotriene C4 => Leukotriene D4 + L-Glutamic acid; enzyme: Gamma-glutamyltranspeptidase 1 (GGT1); in Cytoplasm
15. 15(S)-HPETE + 2 Glutathione => Water + Oxidized glutathione + 15(S)-HETE; enzyme: Glutathione peroxidase 1 (GPX1); EC 1.11.1.9; in Cytoplasm
16. 15(S)-HPETE + Oxygen => Water + 15H-11,12-EETA; enzyme: Cytochrome P450 2C8 (CYP2C8); EC 1.14.14.1; in Endoplasmic Reticulum Membrane
17. Oxygen + 15H-11,12-EETA => Water + 11,12,15-THETA; enzyme: Cytochrome P450 2C8 (CYP2C8); EC 1.14.14.1; in Endoplasmic Reticulum Membrane
18. 15(S)-HPETE + Oxygen => Water + 11H-14,15-EETA; enzyme: Cytochrome P450 2C8 (CYP2C8); EC 1.14.14.1; in Endoplasmic Reticulum Membrane
19. Oxygen + 11H-14,15-EETA => Water + 11,14,15-THETA; enzyme: Cytochrome P450 2C8 (CYP2C8); EC 1.14.14.1; in Endoplasmic Reticulum Membrane
20. Oxygen + Arachidonic acid => 8(S)-HPETE; enzyme: Arachidonate 15-lipoxygenase B (ALOX15B); in Cytoplasm
21. 8(S)-HPETE => 8-HETE; spontaneous; in Endoplasmic Reticulum
22. Arachidonic acid + Oxygen => Water + 20-Hydroxyeicosatetraenoic acid; enzyme: Cytochrome P450 4F8 (CYP4F8) in Endoplasmic Reticulum, Cytochrome P450 2U1 (CYP2U1), Cytochrome P450 4A11 (CYP4A11); EC 1.14.15.3; in Endoplasmic Reticulum Membrane
23. Arachidonic acid => 8-Isoprostane; spontaneous; in Endoplasmic Reticulum
24. 8-Isoprostane => 2,3-Dinor-8iso prostaglandin F1α; spontaneous; in Endoplasmic Reticulum
25. 8-Isoprostane => 2,3-Dinor-8iso prostaglandin F2α; spontaneous; in Endoplasmic Reticulum
26. Oxygen + Arachidonic acid => Water + 5,6-Epoxy-8,11,14-eicosatrienoic acid; enzyme: Cytochrome P450 2B6 (CYP2B6); EC 1.14.13.-; in Endoplasmic Reticulum Membrane
27. Water + 5,6-Epoxy-8,11,14-eicosatrienoic acid => 5,6-DHET; enzyme: Epoxide hydratase 2 (EPHX2); in Cytoplasm
28. Oxygen + Arachidonic acid => Water + 8,9-Epoxyeicosatrienoic acid; enzyme: Cytochrome P450 2B6 (CYP2B6); EC 1.14.13.-; in Endoplasmic Reticulum Membrane
29. Water + 8,9-Epoxyeicosatrienoic acid => 8,9-DiHETrE; enzyme: Epoxide hydratase 2 (EPHX2); in Cytoplasm
30. Oxygen + Arachidonic acid => Water + 5-HPETE; enzyme: Arachidonate 5-lipoxygenase (ALOX5); EC 1.13.11.34; in Cytoplasm
31. 5-HPETE + 2 Glutathione => 5-HETE + Water + Oxidized glutathione; enzyme: Glutathione peroxidase 1 (GPX1); EC 1.11.1.9; in Cytoplasm
32. 5-HETE => 5-KETE; spontaneous; in Endoplasmic Reticulum
33. Oxygen + 5-HPETE => Water + Leukotriene A4; enzyme: Arachidonate 5-lipoxygenase (ALOX5); EC 1.13.11.34; in Cytoplasm
34. Oxygen + Arachidonic acid => 19(S)-HETE + Water; enzyme: Cytochrome P450 2U1 (CYP2U1), Cytochrome P450 2J2 (CYP2J2), Cytochrome P450 2E1 (CYP2E1); in Endoplasmic Reticulum Membrane
35. Oxygen + Arachidonic acid => 12(R)-HPETE; enzyme: Arachidonate 12-lipoxygenase, 12R-type (ALOX12B); EC 1.13.11.-; in Endoplasmic Reticulum Membrane
36. 12(R)-HPETE => 12(R)-HETE; spontaneous; in Endoplasmic Reticulum
37. Oxygen + Arachidonic acid => Water + 11,12-Epoxyeicosatrienoic acid; enzyme: Cytochrome P450 2B6 (CYP2B6); EC 1.14.13.-; in Endoplasmic Reticulum Membrane
38. 11,12-Epoxyeicosatrienoic acid + Water => 11,12-DiHETrE; enzyme: Epoxide hydratase 2 (EPHX2); in Cytoplasm
39. Oxygen + Arachidonic acid => Water + 16(R)-HETE; enzyme: Cytochrome P450 2C8 (CYP2C8); EC 1.14.14.1; in Endoplasmic Reticulum Membrane
40. Oxygen + Arachidonic acid => Water + 14,15-Epoxy-5,8,11-eicosatrienoic acid; enzyme: Cytochrome P450 2B6 (CYP2B6); EC 1.14.13.-; in Endoplasmic Reticulum Membrane
41. 14,15-Epoxy-5,8,11-eicosatrienoic acid + Water => 14,15-DiHETrE; enzyme: Epoxide hydratase 2 (EPHX2); in Cytoplasm
42. 2 Oxygen + Arachidonic acid => Prostaglandin G2; enzyme: Prostaglandin G/H synthase 2 (PTGS2), Prostaglandin G/H synthase 1 (PTGS1); EC 1.14.99.1; in Endoplasmic Reticulum Membrane
43. Prostaglandin G2 => Water + Prostaglandin H2; enzyme: Prostaglandin G/H synthase 2 (PTGS2), Prostaglandin G/H synthase 1 (PTGS1); EC 1.14.99.1; in Endoplasmic Reticulum Membrane
44. Prostaglandin H2 => Thromboxane A2; enzyme: Thromboxane-A synthase (TBXAS1); EC 5.3.99.5; in Endoplasmic Reticulum Membrane
45. Thromboxane A2 => Thromboxane B2; spontaneous; in Endoplasmic Reticulum
46. Thromboxane B2 => 11-Dehydro-thromboxane B2; spontaneous; in Endoplasmic Reticulum
47. Prostaglandin H2 => Prostaglandin I2; enzyme: Prostacyclin synthase (PTGIS); EC 5.3.99.4; in Endoplasmic Reticulum Membrane
48. Prostaglandin I2 => 6-Keto-prostaglandin F1a; spontaneous; in Endoplasmic Reticulum
49. 6-Keto-prostaglandin F1a => 6-Ketoprostaglandin E1; spontaneous; in Endoplasmic Reticulum
50. Prostaglandin H2 => Prostaglandin E2; enzyme: Prostaglandin E synthase (PTGES); EC 5.3.99.3; in Endoplasmic Reticulum Membrane
51. Prostaglandin E2 + NADPH => Prostaglandin F2a + NADP; enzyme: Carbonyl reductase [NADPH] 1 (CBR1); in Cytoplasm
52. Prostaglandin E2 => Prostaglandin A2; spontaneous; in Endoplasmic Reticulum
53. Prostaglandin A2 => Prostaglandin-c2; spontaneous; in Endoplasmic Reticulum
54. Prostaglandin-c2 => Prostaglandin B2; spontaneous; in Endoplasmic Reticulum
55. Prostaglandin H2 => Prostaglandin D2; enzyme: Prostaglandin-H2 D-isomerase (PTGDS); EC 5.3.99.2; in Cytoplasm
56. Prostaglandin D2 => Prostaglandin J2; spontaneous; in Endoplasmic Reticulum
57. Prostaglandin J2 => δ-12-Prostaglandin J2; spontaneous; in Endoplasmic Reticulum
58. δ-12-Prostaglandin J2 => 15-Deoxy-d-12,14-PGJ2; spontaneous; in Endoplasmic Reticulum
59. Prostaglandin D2 + NADPH => 11-Epi-PGF2a + NADP; enzyme: Aldo-keto reductase family 1 member C3 (AKR1C3); in Cytoplasm
60. Prostaglandin H2 => Prostaglandin F2a; enzyme: Prostamide/prostaglandin F synthase (PRXL2B); EC 1.11.1.20; in Cytoplasm

Regulation:
Ketorolac inhibits (-) Prostaglandin G/H synthase 2 (PTGS2)
Ketorolac inhibits (-) Prostaglandin G/H synthase 1 (PTGS1)

References:
PMID 2512924, PMID 1907252, PMID 1734857, PMID 8181472, PMID 8473346, PMID 1380156, PMID 10492403, PMID 10860554, PMID 10833273, PMID 3654641, PMID 2821541, PMID 7628486, PMID 8052639, PMID 7937884, PMID 8626689, PMID 2904146, PMID 2907498, PMID 2563599, PMID 10220143, PMID 12496980, PMID 3658677, PMID 8185632